Curated chemical-gene interactions, Comparative Toxicogenomics Database
Organism: organism not stated

Interactions in context:
- neuropeptide Y (18-36) inhibits the reaction [NPY protein results in increased abundance of the compound] (PMID 7742479)
- NPY protein results in increased abundance of the compound (PMID 7742479)
- PYX 2 inhibits the reaction [NPY protein results in increased abundance of the compound] (PMID 7742479)
- OCRL protein results in increased hydrolysis of the compound (PMID 9430698)
- neuropeptide Y (18-36) inhibits the reaction [PYY protein results in increased abundance of the compound] (PMID 7742479)
- PYX 2 inhibits the reaction [PYY protein results in increased abundance of the compound] (PMID 7742479)
- PYY protein results in increased abundance of the compound (PMID 7742479)

Effects on cell and tissue processes:
- the compound affects calcium-mediated signaling (PMID 15345483)
- the compound analog results in increased calcium-mediated signaling, in Microsomes (PMID 15857686)

Compound: Inositol 1,4,5-Trisphosphate (MeSH D015544)
